MNXR95740: Aldehyde dehydrogenase heptadecanal NAD

Reaction: NADH (MNXM10) + heptadecanoate (MNXM11802) + 2 H(+) (MNXM1) = heptadecanal (MNXM18346) + NAD(+) (MNXM8) + H2O (WATER)
Mass and charge balanced.
Compounds:
- NADH (MNXM10; chebi:57945), C21H27N7O14P2, charge -2, SMILES NC(=O)C1=CN([C@@H]2O[C@H](COP(=O)([O-])OP(=O)([O-])OC[C@H]3O[C@@H](N4C=NC5=C4N=CN=C5N)[C@H](O)[C@@H]3O)[C@@H](O)[C@H]2O)C=CC1
- heptadecanoate (MNXM11802; chebi:32366), C17H33O2, charge -1, SMILES CCCCCCCCCCCCCCCCC(=O)[O-]
- H(+) (MNXM1; mnx:PROTON), H, charge 1, SMILES [H+]
- heptadecanal (MNXM18346; chebi:138631), C17H34O, charge 0, SMILES CCCCCCCCCCCCCCCCC=O
- NAD(+) (MNXM8; chebi:57540), C21H26N7O14P2, charge -1, SMILES NC(=O)C1=CC=C[N+]([C@@H]2O[C@H](COP(=O)([O-])OP(=O)([O-])OC[C@H]3O[C@@H](N4C=NC5=C4N=CN=C5N)[C@H](O)[C@@H]3O)[C@@H](O)[C@H]2O)=C1
- H2O (WATER; mnx:WATER), H2O, charge 0, SMILES [H]O[H]

The same reaction in each source database:
- BiGG ALDD17 (Aldehyde dehydrogenase heptadecanal NAD): 2 H+ + Nicotinamide adenine dinucleotide - reduced + Heptadecanoate  C170  C17H33O2 = H2O H2O + Nicotinamide adenine dinucleotide + Heptadecanal C17H34O
